Organism: Homo sapiens

Complexes listed under this subunit:
- [this subunit] x2 [PDB; PDB:3ope, PDB:4ypu, PDB:4ype, PDB:4ynm, PDB:3mqm, PDB:6x0p, PDB:4ypa, PDB:8vlh]

Subunit: ASH1L